tRNA (guanine(46)-N(7))-methyltransferase
Rhea reaction RHEA:42708 (part 3 of 3)

- Pseudomonas fluorescens (strain ATCC BAA-477 / NRRL B-23932 / Pf-5): trmB, tRNA (guanine-N(7)-)-methyltransferase (Q4K4C6; by sequence model)
- Pseudomonas fluorescens (strain Pf0-1): trmB, tRNA (guanine-N(7)-)-methyltransferase (Q3K588; by sequence model)
- Pseudomonas fluorescens (strain SBW25): trmB, tRNA (guanine-N(7)-)-methyltransferase (C3K3L6; by sequence model)
- Pseudomonas paraeruginosa (strain DSM 24068 / PA7) (Pseudomonas aeruginosa (strain PA7)): trmB, tRNA (guanine-N(7)-)-methyltransferase (A6UYJ1; by sequence model)
- Pseudomonas putida (strain ATCC 47054 / DSM 6125 / CFBP 8728 / NCIMB 11950 / KT2440): trmB, tRNA (guanine-N(7)-)-methyltransferase (Q88CS7; by sequence model)
- Pseudomonas putida (strain ATCC 700007 / DSM 6899 / JCM 31910 / BCRC 17059 / LMG 24140 / F1): trmB, tRNA (guanine-N(7)-)-methyltransferase (A5WAD6; by sequence model)
- Pseudomonas putida (strain GB-1): trmB, tRNA (guanine-N(7)-)-methyltransferase (B0KN57; by sequence model)
- Pseudomonas putida (strain W619): trmB, tRNA (guanine-N(7)-)-methyltransferase (B1J2G9; by sequence model)
- Pseudomonas savastanoi pv. phaseolicola (strain 1448A / Race 6) (Pseudomonas syringae pv. phaseolicola (strain 1448A / Race 6)): trmB, tRNA (guanine-N(7)-)-methyltransferase (Q48CM0; by sequence model)
- Pseudomonas syringae pv. syringae (strain B728a): trmB, tRNA (guanine-N(7)-)-methyltransferase (Q4ZM56; by sequence model)
- Pseudomonas syringae pv. tomato (strain ATCC BAA-871 / DC3000): trmB, tRNA (guanine-N(7)-)-methyltransferase (Q88AF5; by sequence model)
- Psychrobacter arcticus (strain DSM 17307 / VKM B-2377 / 273-4): trmB, tRNA (guanine-N(7)-)-methyltransferase (Q4FQX9; by sequence model)
- Psychrobacter cryohalolentis (strain ATCC BAA-1226 / DSM 17306 / VKM B-2378 / K5): trmB, tRNA (guanine-N(7)-)-methyltransferase (Q1Q963; by sequence model)
- Psychromonas ingrahamii (strain DSM 17664 / CCUG 51855 / 37): trmB, tRNA (guanine-N(7)-)-methyltransferase (A1SRX3; by sequence model)
- Ralstonia nicotianae (strain ATCC BAA-1114 / GMI1000) (Ralstonia solanacearum): trmB, tRNA (guanine-N(7)-)-methyltransferase (Q8Y1I7; by sequence model)
- Ralstonia pickettii (strain 12J): trmB, tRNA (guanine-N(7)-)-methyltransferase (B2U7E2; by sequence model)
- Rhizobium etli (strain ATCC 51251 / DSM 11541 / JCM 21823 / NBRC 15573 / CFN 42): trmB, tRNA (guanine-N(7)-)-methyltransferase (Q2KD95; by sequence model)
- Rhizobium johnstonii (strain DSM 114642 / LMG 32736 / 3841) (Rhizobium leguminosarum bv. viciae): trmB, tRNA (guanine-N(7)-)-methyltransferase (Q1MMC3; by sequence model)
- Rhizobium meliloti (strain 1021) (Ensifer meliloti) (Sinorhizobium meliloti): trmB, tRNA (guanine-N(7)-)-methyltransferase (Q92SI3; by sequence model)
- Rhodococcus jostii (strain RHA1): trmB, tRNA (guanine-N(7)-)-methyltransferase (Q0S679; by sequence model)
- Rhodopirellula baltica (strain DSM 10527 / NCIMB 13988 / SH1): trmB, tRNA (guanine-N(7)-)-methyltransferase (Q7UN36; by sequence model)
- Rhodopseudomonas palustris (strain ATCC BAA-98 / CGA009): trmB, tRNA (guanine-N(7)-)-methyltransferase (Q6NCM9; by sequence model)
- Rhodopseudomonas palustris (strain BisA53): trmB, tRNA (guanine-N(7)-)-methyltransferase (Q07V74; by sequence model)
- Rhodopseudomonas palustris (strain BisB18): trmB, tRNA (guanine-N(7)-)-methyltransferase (Q21C37; by sequence model)
- Rhodopseudomonas palustris (strain BisB5): trmB, tRNA (guanine-N(7)-)-methyltransferase (Q13EL3; by sequence model)
- Rhodopseudomonas palustris (strain HaA2): trmB, tRNA (guanine-N(7)-)-methyltransferase (Q2J2K3; by sequence model)
- Rhodospirillum rubrum (strain ATCC 11170 / ATH 1.1.1 / DSM 467 / LMG 4362 / NCIMB 8255 / S1): trmB, tRNA (guanine-N(7)-)-methyltransferase (Q2RMS4; by sequence model)
- Rickettsia bellii (strain RML369-C): prmC/trmB, Bifunctional methyltransferase (Q1RH40)
- Rickettsia conorii (strain ATCC VR-613 / Malish 7): prmC/trmB, Bifunctional methyltransferase (Q92G13)
- Rickettsia felis (strain ATCC VR-1525 / URRWXCal2) (Rickettsia azadi): prmC/trmB, Bifunctional methyltransferase (Q4UJU4)
- Rickettsia prowazekii (strain Madrid E): prmC/trmB, Bifunctional methyltransferase (Q9ZCB3)
- Rickettsia typhi (strain ATCC VR-144 / Wilmington): prmC/trmB, Bifunctional methyltransferase (Q68VR6)
- Roseobacter denitrificans (strain ATCC 33942 / OCh 114) (Erythrobacter sp. (strain OCh 114)) (Roseobacter denitrificans): trmB, tRNA (guanine-N(7)-)-methyltransferase (Q161H1; by sequence model)
- Rubrobacter xylanophilus (strain DSM 9941 / JCM 11954 / NBRC 16129 / PRD-1): trmB, tRNA (guanine-N(7)-)-methyltransferase (Q1AUF5; by sequence model)
- Ruegeria pomeroyi (strain ATCC 700808 / DSM 15171 / DSS-3) (Silicibacter pomeroyi): trmB, tRNA (guanine-N(7)-)-methyltransferase (Q5LLK8; by sequence model)
- Ruegeria sp. (strain TM1040) (Silicibacter sp.): trmB, tRNA (guanine-N(7)-)-methyltransferase (Q1GK88; by sequence model)
- Ruminiclostridium cellulolyticum (strain ATCC 35319 / DSM 5812 / JCM 6584 / H10) (Clostridium cellulolyticum): trmB, tRNA (guanine-N(7)-)-methyltransferase (B8I005; by sequence model)
- Ruthia magnifica subsp. Calyptogena magnifica: trmB, tRNA (guanine-N(7)-)-methyltransferase (A1AXP6; by sequence model)
- Saccharomyces cerevisiae (strain RM11-1a) (Baker's yeast): TRM8, tRNA (guanine-N(7)-)-methyltransferase (B3LH81; by sequence model)
- Saccharomyces cerevisiae (strain YJM789) (Baker's yeast): TRM8, tRNA (guanine-N(7)-)-methyltransferase (A6ZXD2; by sequence model)
- Saccharophagus degradans (strain 2-40 / ATCC 43961 / DSM 17024): trmB, tRNA (guanine-N(7)-)-methyltransferase (Q21EN2; by sequence model)
- Salmonella arizonae (strain ATCC BAA-731 / CDC346-86 / RSK2980): trmB, tRNA (guanine-N(7)-)-methyltransferase (A9MQR6; by sequence model)
- Salmonella choleraesuis (strain SC-B67): trmB, tRNA (guanine-N(7)-)-methyltransferase (Q57K06; by sequence model)
- Salmonella paratyphi A (strain ATCC 9150 / SARB42): trmB, tRNA (guanine-N(7)-)-methyltransferase (Q5PMK3; by sequence model)
- Salmonella typhi: trmB, tRNA (guanine-N(7)-)-methyltransferase (Q8Z3U1; by sequence model)
- Salmonella typhimurium (strain LT2 / SGSC1412 / ATCC 700720): trmB, tRNA (guanine-N(7)-)-methyltransferase (Q8ZM40; by sequence model)
- Scheffersomyces stipitis (strain ATCC 58785 / CBS 6054 / NBRC 10063 / NRRL Y-11545) (Yeast) (Pichia stipitis): TRM8, tRNA (guanine-N(7)-)-methyltransferase (A3LS77; by sequence model)
- Schizosaccharomyces pombe (strain 972 / ATCC 24843) (Fission yeast): trm8, tRNA (guanine-N(7)-)-methyltransferase (Q96WV1; by sequence model)
- Serratia proteamaculans (strain 568): trmB, tRNA (guanine-N(7)-)-methyltransferase (A8GJ47; by sequence model)
- Shewanella amazonensis (strain ATCC BAA-1098 / SB2B): trmB, tRNA (guanine-N(7)-)-methyltransferase (A1S8I6; by sequence model)
- Shewanella baltica (strain OS155 / ATCC BAA-1091): trmB, tRNA (guanine-N(7)-)-methyltransferase (A3D707; by sequence model)
- Shewanella baltica (strain OS185): trmB, tRNA (guanine-N(7)-)-methyltransferase (A6WQU4; by sequence model)
- Shewanella baltica (strain OS195): trmB, tRNA (guanine-N(7)-)-methyltransferase (A9KXQ5; by sequence model)
- Shewanella baltica (strain OS223): trmB, tRNA (guanine-N(7)-)-methyltransferase (B8E918; by sequence model)
- Shewanella denitrificans (strain OS217 / ATCC BAA-1090 / DSM 15013): trmB, tRNA (guanine-N(7)-)-methyltransferase (Q12KQ0; by sequence model)
- Shewanella frigidimarina (strain NCIMB 400): trmB, tRNA (guanine-N(7)-)-methyltransferase (Q07Z53; by sequence model)
- Shewanella halifaxensis (strain HAW-EB4): trmB, tRNA (guanine-N(7)-)-methyltransferase (B0TJD3; by sequence model)
- Shewanella oneidensis (strain ATCC 700550 / JCM 31522 / CIP 106686 / LMG 19005 / NCIMB 14063 / MR-1): trmB, tRNA (guanine-N(7)-)-methyltransferase (Q8EBX8; by sequence model)
- Shewanella pealeana (strain ATCC 700345 / ANG-SQ1): trmB, tRNA (guanine-N(7)-)-methyltransferase (A8H1J9; by sequence model)
- Shewanella piezotolerans (strain WP3 / JCM 13877): trmB, tRNA (guanine-N(7)-)-methyltransferase (B8CS82; by sequence model)
- Shewanella putrefaciens (strain CN-32 / ATCC BAA-453): trmB, tRNA (guanine-N(7)-)-methyltransferase (A4Y8Y5; by sequence model)
- Shewanella sediminis (strain HAW-EB3): trmB, tRNA (guanine-N(7)-)-methyltransferase (A8FSK8; by sequence model)
- Shewanella sp. (strain ANA-3): trmB, tRNA (guanine-N(7)-)-methyltransferase (A0KUE8; by sequence model)
- Shewanella sp. (strain MR-4): trmB, tRNA (guanine-N(7)-)-methyltransferase (Q0HL06; by sequence model)
- Shewanella sp. (strain MR-7): trmB, tRNA (guanine-N(7)-)-methyltransferase (Q0HXA4; by sequence model)
- Shewanella sp. (strain W3-18-1): trmB, tRNA (guanine-N(7)-)-methyltransferase (A1RHL0; by sequence model)
- Shewanella woodyi (strain ATCC 51908 / MS32): trmB, tRNA (guanine-N(7)-)-methyltransferase (B1KIW4; by sequence model)
- Shigella boydii serotype 4 (strain Sb227): trmB, tRNA (guanine-N(7)-)-methyltransferase (Q31WM2; by sequence model)
- Shigella dysenteriae serotype 1 (strain Sd197): trmB, tRNA (guanine-N(7)-)-methyltransferase (Q32C29; by sequence model)
- Shigella flexneri: trmB, tRNA (guanine-N(7)-)-methyltransferase (P0A8I7; by sequence model)
- Shigella flexneri serotype 5b (strain 8401): trmB, tRNA (guanine-N(7)-)-methyltransferase (Q0T0S8; by sequence model)
- Shigella sonnei (strain Ss046): trmB, tRNA (guanine-N(7)-)-methyltransferase (Q3YXE7; by sequence model)
- Shouchella clausii (strain KSM-K16) (Alkalihalobacillus clausii): trmB, tRNA (guanine-N(7)-)-methyltransferase (Q5WE98; by sequence model)
- Sinorhizobium medicae (strain WSM419) (Ensifer medicae): trmB, tRNA (guanine-N(7)-)-methyltransferase (A6U5H7; by sequence model)
- Sodalis glossinidius (strain morsitans): trmB, tRNA (guanine-N(7)-)-methyltransferase (Q2NRB6; by sequence model)
- Sphingopyxis alaskensis (strain DSM 13593 / LMG 18877 / RB2256) (Sphingomonas alaskensis): trmB, tRNA (guanine-N(7)-)-methyltransferase (Q1GNC9; by sequence model)
- Staphylococcus aureus (strain COL): trmB, tRNA (guanine-N(7)-)-methyltransferase (Q9KWZ4; by sequence model)
- Staphylococcus aureus (strain JH1): trmB, tRNA (guanine-N(7)-)-methyltransferase (A6U2L4; by sequence model)
- Staphylococcus aureus (strain JH9): trmB, tRNA (guanine-N(7)-)-methyltransferase (A5ITS0; by sequence model)
- Staphylococcus aureus (strain MRSA252): trmB, tRNA (guanine-N(7)-)-methyltransferase (Q6GFV3; by sequence model)
- Staphylococcus aureus (strain MSSA476): trmB, tRNA (guanine-N(7)-)-methyltransferase (Q6G8H9; by sequence model)
- Staphylococcus aureus (strain MW2): trmB, tRNA (guanine-N(7)-)-methyltransferase (Q8NW26; by sequence model)
- Staphylococcus aureus (strain Mu3 / ATCC 700698): trmB, tRNA (guanine-N(7)-)-methyltransferase (A7X3I5; by sequence model)
- Staphylococcus aureus (strain Mu50 / ATCC 700699): trmB, tRNA (guanine-N(7)-)-methyltransferase (P67500; by sequence model)
- Staphylococcus aureus (strain N315): trmB, tRNA (guanine-N(7)-)-methyltransferase (P67501; by sequence model)
- Staphylococcus aureus (strain NCTC 8325 / PS 47): trmB, tRNA (guanine-N(7)-)-methyltransferase (Q2FXI2; by sequence model)
- Staphylococcus aureus (strain Newman): trmB, tRNA (guanine-N(7)-)-methyltransferase (A6QHT1; by sequence model)
- Staphylococcus aureus (strain USA300 / TCH1516): trmB, tRNA (guanine-N(7)-)-methyltransferase (A8Z4H5; by sequence model)
- Staphylococcus aureus (strain USA300): trmB, tRNA (guanine-N(7)-)-methyltransferase (Q2FFZ0; by sequence model)
- Staphylococcus aureus (strain bovine RF122 / ET3-1): trmB, tRNA (guanine-N(7)-)-methyltransferase (Q2YTI8; by sequence model)
- Staphylococcus carnosus (strain TM300): trmB, tRNA (guanine-N(7)-)-methyltransferase (B9DN65; by sequence model)
- Staphylococcus epidermidis (strain ATCC 12228 / FDA PCI 1200): trmB, tRNA (guanine-N(7)-)-methyltransferase (Q8CS43; by sequence model)
- Staphylococcus epidermidis (strain ATCC 35984 / DSM 28319 / BCRC 17069 / CCUG 31568 / BM 3577 / RP62A): trmB, tRNA (guanine-N(7)-)-methyltransferase (Q5HNG2; by sequence model)
- Staphylococcus haemolyticus (strain JCSC1435): trmB, tRNA (guanine-N(7)-)-methyltransferase (Q4L792; by sequence model)
- Staphylococcus saprophyticus subsp. saprophyticus (strain ATCC 15305 / DSM 20229 / NCIMB 8711 / NCTC 7292 / S-41): trmB, tRNA (guanine-N(7)-)-methyltransferase (Q49YH9; by sequence model)
- Stenotrophomonas maltophilia (strain K279a): trmB, tRNA (guanine-N(7)-)-methyltransferase (B2FSD1; by sequence model)
- Stenotrophomonas maltophilia (strain R551-3): trmB, tRNA (guanine-N(7)-)-methyltransferase (B4STS7; by sequence model)
- Streptococcus agalactiae serotype III (strain NEM316): trmB, tRNA (guanine-N(7)-)-methyltransferase (P67502; by sequence model)
- Streptococcus agalactiae serotype Ia (strain ATCC 27591 / A909 / CDC SS700): trmB, tRNA (guanine-N(7)-)-methyltransferase (Q3K307; by sequence model)
- Streptococcus agalactiae serotype V (strain ATCC BAA-611 / 2603 V/R): trmB, tRNA (guanine-N(7)-)-methyltransferase (P67503; by sequence model)
- Streptococcus equi subsp. equi (strain 4047): trmB, tRNA (guanine-N(7)-)-methyltransferase (C0M8F7; by sequence model)
- Streptococcus equi subsp. zooepidemicus (strain H70): trmB, tRNA (guanine-N(7)-)-methyltransferase (C0MDZ0; by sequence model)
- Streptococcus equi subsp. zooepidemicus (strain MGCS10565): trmB, tRNA (guanine-N(7)-)-methyltransferase (B4U1E2; by sequence model)
- Streptococcus gordonii (strain Challis / ATCC 35105 / BCRC 15272 / CH1 / DL1 / V288): trmB, tRNA (guanine-N(7)-)-methyltransferase (A8AVP7; by sequence model)
- Streptococcus mutans serotype c (strain ATCC 700610 / UA159): trmB, tRNA (guanine-N(7)-)-methyltransferase (Q8DVQ4; by sequence model)
- Streptococcus pneumoniae (strain 70585): trmB, tRNA (guanine-N(7)-)-methyltransferase (C1C5S3; by sequence model)
- Streptococcus pneumoniae (strain ATCC 700669 / Spain 23F-1): trmB, tRNA (guanine-N(7)-)-methyltransferase (B8ZM88; by sequence model)
- Streptococcus pneumoniae (strain ATCC BAA-255 / R6): trmB, tRNA (guanine-N(7)-)-methyltransferase (P67507; by sequence model)
- Streptococcus pneumoniae (strain CGSP14): trmB, tRNA (guanine-N(7)-)-methyltransferase (B2IMD9; by sequence model)
- Streptococcus pneumoniae (strain Hungary19A-6): trmB, tRNA (guanine-N(7)-)-methyltransferase (B1IA75; by sequence model)
- Streptococcus pneumoniae (strain JJA): trmB, tRNA (guanine-N(7)-)-methyltransferase (C1CCT3; by sequence model)
- Streptococcus pneumoniae (strain P1031): trmB, tRNA (guanine-N(7)-)-methyltransferase (C1CJ34; by sequence model)
- Streptococcus pneumoniae (strain Taiwan19F-14): trmB, tRNA (guanine-N(7)-)-methyltransferase (C1CQ43; by sequence model)
- Streptococcus pneumoniae serotype 19F (strain G54): trmB, tRNA (guanine-N(7)-)-methyltransferase (B5E261; by sequence model)
- Streptococcus pneumoniae serotype 2 (strain D39 / NCTC 7466): trmB, tRNA (guanine-N(7)-)-methyltransferase (Q04LW5; by sequence model)
- Streptococcus pneumoniae serotype 4 (strain ATCC BAA-334 / TIGR4): trmB, tRNA (guanine-N(7)-)-methyltransferase (P67506; by sequence model)
- Streptococcus pyogenes serotype M1: trmB, tRNA (guanine-N(7)-)-methyltransferase (P67504; by sequence model)
- Streptococcus pyogenes serotype M12 (strain MGAS2096): trmB, tRNA (guanine-N(7)-)-methyltransferase (Q1JAB6; by sequence model)
- Streptococcus pyogenes serotype M12 (strain MGAS9429): trmB, tRNA (guanine-N(7)-)-methyltransferase (Q1JKG6; by sequence model)
- Streptococcus pyogenes serotype M18 (strain MGAS8232): trmB, tRNA (guanine-N(7)-)-methyltransferase (Q8NZU4; by sequence model)
- Streptococcus pyogenes serotype M2 (strain MGAS10270): trmB, tRNA (guanine-N(7)-)-methyltransferase (Q1JFF9; by sequence model)
- Streptococcus pyogenes serotype M28 (strain MGAS6180): trmB, tRNA (guanine-N(7)-)-methyltransferase (Q48RU3; by sequence model)
- Streptococcus pyogenes serotype M3 (strain ATCC BAA-595 / MGAS315): trmB, tRNA (guanine-N(7)-)-methyltransferase (P0DG18; by sequence model)
- Streptococcus pyogenes serotype M3 (strain SSI-1): trmB, tRNA (guanine-N(7)-)-methyltransferase (P0DG19; by sequence model)
- Streptococcus pyogenes serotype M4 (strain MGAS10750): trmB, tRNA (guanine-N(7)-)-methyltransferase (Q1J5A9; by sequence model)
- Streptococcus pyogenes serotype M49 (strain NZ131): trmB, tRNA (guanine-N(7)-)-methyltransferase (B5XHV8; by sequence model)
- Streptococcus pyogenes serotype M5 (strain Manfredo): trmB, tRNA (guanine-N(7)-)-methyltransferase (A2RCZ6; by sequence model)
- Streptococcus pyogenes serotype M6 (strain ATCC BAA-946 / MGAS10394): trmB, tRNA (guanine-N(7)-)-methyltransferase (Q5XAG6; by sequence model)
- Streptococcus sanguinis (strain SK36): trmB, tRNA (guanine-N(7)-)-methyltransferase (A3CQ23; by sequence model)
- Streptococcus suis (strain 05ZYH33): trmB, tRNA (guanine-N(7)-)-methyltransferase (A4VXH8; by sequence model)
- Streptococcus suis (strain 98HAH33): trmB, tRNA (guanine-N(7)-)-methyltransferase (A4W3S2; by sequence model)
- Streptococcus thermophilus (strain ATCC BAA-250 / LMG 18311): trmB, tRNA (guanine-N(7)-)-methyltransferase (Q5M332; by sequence model)
- Streptococcus thermophilus (strain ATCC BAA-491 / LMD-9): trmB, tRNA (guanine-N(7)-)-methyltransferase (Q03JA3; by sequence model)
- Streptococcus thermophilus (strain CNRZ 1066): trmB, tRNA (guanine-N(7)-)-methyltransferase (Q5LYG9; by sequence model)
- Streptococcus uberis (strain ATCC BAA-854 / 0140J): trmB, tRNA (guanine-N(7)-)-methyltransferase (B9DVC2; by sequence model)
- Streptomyces avermitilis (strain ATCC 31267 / DSM 46492 / JCM 5070 / NBRC 14893 / NCIMB 12804 / NRRL 8165 / MA-4680): trmB, tRNA (guanine-N(7)-)-methyltransferase (P59721; by sequence model)
- Streptomyces coelicolor (strain ATCC BAA-471 / A3(2) / M145): trmB, tRNA (guanine-N(7)-)-methyltransferase (Q9F305; by sequence model)
- Stutzerimonas stutzeri (strain A1501) (Pseudomonas stutzeri): trmB, tRNA (guanine-N(7)-)-methyltransferase (A4VRK4; by sequence model)
- Sulfurimonas denitrificans (strain ATCC 33889 / DSM 1251) (Thiomicrospira denitrificans (strain ATCC 33889 / DSM 1251)): trmB, tRNA (guanine-N(7)-)-methyltransferase (Q30SG7; by sequence model)
- Synechococcus elongatus (strain ATCC 33912 / PCC 7942 / FACHB-805) (Anacystis nidulans R2): trmB, tRNA (guanine-N(7)-)-methyltransferase (P72546; by sequence model)
- Synechococcus sp. (strain ATCC 27144 / PCC 6301 / SAUG 1402/1) (Anacystis nidulans): trmB, tRNA (guanine-N(7)-)-methyltransferase (Q5N2X5; by sequence model)
- Synechococcus sp. (strain CC9311): trmB, tRNA (guanine-N(7)-)-methyltransferase (Q0IDB0; by sequence model)
- Synechococcus sp. (strain CC9605): trmB, tRNA (guanine-N(7)-)-methyltransferase (Q3AMX6; by sequence model)
- Synechococcus sp. (strain CC9902): trmB, tRNA (guanine-N(7)-)-methyltransferase (Q3AW35; by sequence model)
- Synechococcus sp. (strain JA-2-3B'a(2-13)) (Cyanobacteria bacterium Yellowstone B-Prime): trmB, tRNA (guanine-N(7)-)-methyltransferase (Q2JJQ0; by sequence model)
- Synechococcus sp. (strain JA-3-3Ab) (Cyanobacteria bacterium Yellowstone A-Prime): trmB, tRNA (guanine-N(7)-)-methyltransferase (Q2JRH1; by sequence model)
- Synechococcus sp. (strain WH7803): trmB, tRNA (guanine-N(7)-)-methyltransferase (A5GIJ2; by sequence model)
- Synechocystis sp. (strain ATCC 27184 / PCC 6803 / Kazusa): trmB, tRNA (guanine-N(7)-)-methyltransferase (P73161; by sequence model)
- Syntrophotalea carbinolica (strain DSM 2380 / NBRC 103641 / GraBd1) (Pelobacter carbinolicus): trmB, tRNA (guanine-N(7)-)-methyltransferase (Q3A6I7; by sequence model)
- Thermosynechococcus vestitus (strain NIES-2133 / IAM M-273 / BP-1): trmB, tRNA (guanine-N(7)-)-methyltransferase (Q8DHH6; by sequence model)
- Thermotoga maritima (strain ATCC 43589 / DSM 3109 / JCM 10099 / NBRC 100826 / MSB8): trmB, tRNA (guanine-N(7)-)-methyltransferase (Q9X027; by sequence model)
- Thermus thermophilus (strain ATCC 27634 / DSM 579 / HB8): trmB, tRNA (guanine-N(7)-)-methyltransferase (Q5SHW1; by sequence model)
- Thermus thermophilus (strain ATCC BAA-163 / DSM 7039 / HB27): trmB, tRNA (guanine-N(7)-)-methyltransferase (Q72I77; by sequence model)
- Thiobacillus denitrificans (strain ATCC 25259 / T1): trmB, tRNA (guanine-N(7)-)-methyltransferase (Q3SH11; by sequence model)
- Treponema denticola (strain ATCC 35405 / DSM 14222 / CIP 103919 / JCM 8153 / KCTC 15104): trmB, tRNA (guanine-N(7)-)-methyltransferase (Q73NM2; by sequence model)
- Treponema pallidum (strain DSM 117211 / Nichols): trmB, tRNA (guanine-N(7)-)-methyltransferase (O83477; by sequence model)
- Treponema pallidum subsp. pallidum (strain SS14): trmB, tRNA (guanine-N(7)-)-methyltransferase (B2S360; by sequence model)
- Trichodesmium erythraeum (strain IMS101): trmB, tRNA (guanine-N(7)-)-methyltransferase (Q117P8; by sequence model)
- Trichormus variabilis (strain ATCC 29413 / PCC 7937) (Anabaena variabilis): trmB, tRNA (guanine-N(7)-)-methyltransferase (Q3M3Q5; by sequence model)
- Ureaplasma parvum serovar 3 (strain ATCC 27815 / 27 / NCTC 11736): trmB, tRNA (guanine-N(7)-)-methyltransferase (B1AIQ8; by sequence model)
- Ureaplasma parvum serovar 3 (strain ATCC 700970): trmB, tRNA (guanine-N(7)-)-methyltransferase (Q9PQM2; by sequence model)
- Ureaplasma urealyticum serovar 10 (strain ATCC 33699 / Western): trmB, tRNA (guanine-N(7)-)-methyltransferase (B5ZB79; by sequence model)
- Vanderwaltozyma polyspora (strain ATCC 22028 / DSM 70294 / BCRC 21397 / CBS 2163 / NBRC 10782 / NRRL Y-8283 / UCD 57-17) (Kluyveromyces polysporus): TRM8, tRNA (guanine-N(7)-)-methyltransferase (A7TT36; by sequence model)
- Verminephrobacter eiseniae (strain EF01-2): trmB, tRNA (guanine-N(7)-)-methyltransferase (A1WIH0; by sequence model)
- Vibrio campbellii (strain ATCC BAA-1116): trmB, tRNA (guanine-N(7)-)-methyltransferase (A7MTN8; by sequence model)
- Vibrio cholerae serotype O1 (strain ATCC 39315 / El Tor Inaba N16961): trmB, tRNA (guanine-N(7)-)-methyltransferase (Q9KUR2; by sequence model)
- Vibrio cholerae serotype O1 (strain ATCC 39541 / Classical Ogawa 395 / O395): trmB, tRNA (guanine-N(7)-)-methyltransferase (A5F9I8; by sequence model)
- Vibrio cholerae serotype O1 (strain M66-2): trmB, tRNA (guanine-N(7)-)-methyltransferase (C3LRX0; by sequence model)
- Vibrio parahaemolyticus serotype O3:K6 (strain RIMD 2210633): trmB, tRNA (guanine-N(7)-)-methyltransferase (Q87LI7; by sequence model)
- Vibrio vulnificus (strain CMCP6): trmB, tRNA (guanine-N(7)-)-methyltransferase (Q8DCC3; by sequence model)
- Vibrio vulnificus (strain YJ016): trmB, tRNA (guanine-N(7)-)-methyltransferase (Q7MHI6; by sequence model)
- Wolbachia pipientis wMel: trmB, tRNA (guanine-N(7)-)-methyltransferase (Q73G71; by sequence model)
- Wolinella succinogenes (strain ATCC 29543 / DSM 1740 / CCUG 13145 / JCM 31913 / LMG 7466 / NCTC 11488 / FDC 602W) (Vibrio succinogenes): trmB, tRNA (guanine-N(7)-)-methyltransferase (Q7MST9; by sequence model)
- Xanthomonas campestris pv. campestris (strain 8004): trmB, tRNA (guanine-N(7)-)-methyltransferase (Q4UXY5; by sequence model)
- Xanthomonas campestris pv. campestris (strain ATCC 33913 / DSM 3586 / NCPPB 528 / LMG 568 / P 25): trmB, tRNA (guanine-N(7)-)-methyltransferase (Q8P631; by sequence model)
- Xanthomonas citri pv. citri (strain 306): trmB, tRNA (guanine-N(7)-)-methyltransferase (Q8PHF4; by sequence model)
- Xanthomonas euvesicatoria pv. vesicatoria (strain 85-10) (Xanthomonas campestris pv. vesicatoria): trmB, tRNA (guanine-N(7)-)-methyltransferase (Q3BQ14; by sequence model)
- Xanthomonas oryzae pv. oryzae (strain KACC10331 / KXO85): trmB, tRNA (guanine-N(7)-)-methyltransferase (Q5GXE4; by sequence model)
- Xanthomonas oryzae pv. oryzae (strain MAFF 311018): trmB, tRNA (guanine-N(7)-)-methyltransferase (Q2P0J4; by sequence model)
- Xenopus laevis (African clawed frog): mettl1, tRNA (guanine-N(7)-)-methyltransferase (Q6NU94; by sequence model)
- Xenopus tropicalis (Western clawed frog) (Silurana tropicalis): mettl1-B, tRNA (guanine-N(7)-)-methyltransferase B (A9UMM1; by sequence model); mettl1-A, tRNA (guanine-N(7)-)-methyltransferase A (Q28H76; by sequence model)
- Xylella fastidiosa (strain 9a5c): trmB, tRNA (guanine-N(7)-)-methyltransferase (Q9PF94; by sequence model)
- Xylella fastidiosa (strain M12): trmB, tRNA (guanine-N(7)-)-methyltransferase (B0U509; by sequence model)
- Xylella fastidiosa (strain M23): trmB, tRNA (guanine-N(7)-)-methyltransferase (B2I9C6; by sequence model)
- Xylella fastidiosa (strain Temecula1 / ATCC 700964): trmB, tRNA (guanine-N(7)-)-methyltransferase (Q87AE9; by sequence model)
- Yarrowia lipolytica (strain CLIB 122 / E 150) (Yeast) (Candida lipolytica): TRM8, tRNA (guanine-N(7)-)-methyltransferase (Q6CE12; by sequence model)
- Yersinia enterocolitica serotype O:8 / biotype 1B (strain NCTC 13174 / 8081): trmB, tRNA (guanine-N(7)-)-methyltransferase (A1JPV4; by sequence model)
- Yersinia pestis: trmB, tRNA (guanine-N(7)-)-methyltransferase (Q8ZHE9; by sequence model)
- Yersinia pestis (strain Pestoides F): trmB, tRNA (guanine-N(7)-)-methyltransferase (A4TI61; by sequence model)
- Yersinia pestis bv. Antiqua (strain Antiqua): trmB, tRNA (guanine-N(7)-)-methyltransferase (Q1CB91; by sequence model)
- Yersinia pestis bv. Antiqua (strain Nepal516): trmB, tRNA (guanine-N(7)-)-methyltransferase (Q1CEV4; by sequence model)
- Yersinia pseudotuberculosis serotype I (strain IP32953): trmB, tRNA (guanine-N(7)-)-methyltransferase (Q666M5; by sequence model)
- Yersinia pseudotuberculosis serotype O:1b (strain IP 31758): trmB, tRNA (guanine-N(7)-)-methyltransferase (A7FEX6; by sequence model)
- Zea mays (Maize): tRNA (guanine-N(7)-)-methyltransferase (B6SHG7; by sequence model)
- Zymomonas mobilis subsp. mobilis (strain ATCC 31821 / ZM4 / CP4): trmB, tRNA (guanine-N(7)-)-methyltransferase (Q5NR81; by sequence model)

Literature: PMID:794833, PMID:16600901
